Reaction: S-adenosyl-L-homocysteine + H(+) + xanthohumol = S-adenosyl-L-methionine + desmethylxanthohumol
Mass and charge balanced.
Compounds:
- S-adenosyl-L-homocysteine (MNXM1102167; chebi:57856), C14H20N6O5S, charge 0, SMILES NC1=NC=NC2=C1N=CN2[C@@H]1O[C@H](CSCC[C@H]([NH3+])C(=O)[O-])[C@@H](O)[C@H]1O
- H(+) (MNXM1; mnx:PROTON), H, charge 1, SMILES [H+]
- xanthohumol (MNXM741470; chebi:66331), C21H22O5, charge 0, SMILES COC1=CC(O)=C(CC=C(C)C)C(O)=C1C(=O)/C=C/C1=CC=C(O)C=C1
- S-adenosyl-L-methionine (MNXM1363767; chebi:59789), C15H23N6O5S, charge 1, SMILES C[S+](CC[C@H]([NH3+])C(=O)[O-])C[C@H]1O[C@@H](N2C=NC3=C2N=CN=C3N)[C@H](O)[C@@H]1O
- desmethylxanthohumol (MNXM5716; chebi:80489), C20H20O5, charge 0, SMILES CC(C)=CCC1=C(O)C=C(O)C(C(=O)/C=C/C2=CC=C(O)C=C2)=C1O

The same reaction in each source database:
- KEGG: Desmethylxanthohumol + S-Adenosyl-L-methionine <=> Xanthohumol + S-Adenosyl-L-homocysteine
- MetaCyc: S-adenosyl-L-methionine + desmethylxanthohumol => S-adenosyl-L-homocysteine + xanthohumol + H+
- Rhea: desmethylxanthohumol + S-adenosyl-L-methionine = xanthohumol + S-adenosyl-L-homocysteine + H(+)
- ModelSEED: S-Adenosyl-L-methionine + Desmethylxanthohumol = S-Adenosyl-homocysteine + H+ + Xanthohumol

Names: S-adenosyl-L-methionine:desmethylxanthohumol 6'-O-methyltransferase; Chalcone O-methyltransferase; RXN-7821.c; desmethylxanthohumol 6'-O-methyltransferase
EC numbers: 2.1.1.-; 2.1.1.338 (desmethylxanthohumol 6'-O-methyltransferase)
Source identifiers: KEGG R08004, MetaCyc RXN-7821, Rhea 51696, ModelSEED rxn24462
MetaNetX MNXR150123
